Relations of Homo sapiens TOP3A in Comparative Toxicogenomics Database, through Pathway Commons
Gene-to-gene relations here were derived automatically, often by joining two papers through a shared chemical. They need not mean that one gene acts on the other.

TOP3A has its expression controlled by INS [PMID 28628672].
TOP3A is affected by (S)-colchicine [PMID 24211769]; 2-methylcholine [PMID 21179406]; 3-isobutyl-1-methyl-7H-xanthine [PMID 28628672]; 4,4'-sulfonyldiphenol [PMID 28628672]; N(alpha)-methyl-L-tryptophan [PMID 31054353]; acrolein [PMID 32699268, 32845096]; adenine [PMID 24211769]; alpha-pinene [PMID 32699268]; aristolochic acid A [PMID 33212167]; atrazine [PMID 22378314]; benzo[a]pyrene [PMID 27901495]; cisplatin [PMID 24211769]; cyclosporin A [PMID 27989131]; dexamethasone [PMID 28628672]; etoposide [PMID 24211769]; indometacin [PMID 28628672]; lead(0) [PMID 22313790]; lithium chloride [PMID 23527032]; methyl methanesulfonate [PMID 23649840]; methylarsonous acid [PMID 24625837]; nickel atom [PMID 23195993]; ozone [PMID 28652203, 32699268, 32845096]; temozolomide [PMID 31758290]; testosterone [PMID 33359661]; torcetrapib [PMID 23228038].
TOP3A is affected by volatile organic compound [PMID 32699268].